# Empasiprubart (USAN/INN)
KEGG drug D12992

Properties
* Formula: C6454H9980N1720O2042S44
* Exact mass: 145659.7679
* Mol weight: 145749.54
* Type: Peptide Monoclonal antibody
* Sequence: (Heavy chain) EVQLVQSGAE VKKPGASVKV SCKASGYTFT DYNMDWVRQA TGQGLEWIGD INPNYESTGY NQKFKGRATM TVDKSISTAY MELSSLRSED TAVYYCARED DHDAFAYWGQ GTLVTVSSAS TKGPSVFPLA PSSKSTSGGT AALGCLVKDY FPEPVTVSWN SGALTSGVHT FPAVLQSSGL YSLSSVVTVP SSSLGTQTYI CNVNHKPSNT KVDKKVEPKS CDKTHTCPPC PAPEAAGGPS VFLFPPKPKD TLMISRTPEV TCVVVDVSHE DPEVKFNWYV DGVEVHNAKT KPREEQYNST YRVVSVLTVL HQDWLNGKEY KCKVSNKALP APIEKTISKA KGQPREPQVY TLPPSRDELT KNQVSLTCLV KGFYPSDIAV EWESNGQPEN NYKTTPPVLD SDGSFFLYSK LTVDKSRWQQ GNVFSCSVMH EALKFHYTQK SLSLSPG (Light chain) DNVLTQSPDS LAVSLGERAT ISCRASKSVR TSGYNYMHWY QQKPGQPPKL LIYLASNLKS GVPDRFSGSG SGTDFTLTIS SLQAEDAATY YCQHSRELPY TFGQGTKLEI KRTVAAPSVF IFPPSDEQLK SGTASVVCLL NNFYPREAKV QWKVDNALQS GNSQESVTEQ DSKDSTYSLS STLTLSKADY EKHKVYACEV THQGLSSPVT KSFNRGEC (Disulfide bridge: H22-H96, H145-H201, H221-L218, H227-H'227, H230-H'230, H262-H322, H368-H426, H'22-H'96, H'145-H'201, H'221-L'218, H'262-H'322, H'368-H'426, L23-L92, L138-L198, L'23-L'92, L'139-L'198)

Efficacy
* Immunosuppressant

Targets
* C2

Pathways of the targets
* Complement and coagulation cascades (hsa04610)

Classification
* Target-based classification of drugs > Peptidases and inhibitors > Serine peptidases > Chymotrypsin family > C2

Comment
* Treatment of complement mediated diseases

Cross-references
* CAS: 2579031-19-7
* PubChem: 504099508
